Tetrahydrofolate interconversion in Azobacteroides pseudotrichonymphae genomovar. CFP2

Class: One-carbon metabolism

Member: Bifunctional protein FolD, gene folD (CFPG_618), UniProt B6YRQ9, EC 1.5.1.5, 3.5.4.9
  (6R)-5,10-methylene-5,6,7,8-tetrahydrofolate + NADP(+) = (6R)-5,10-methenyltetrahydrofolate + NADPH [RHEA:22812]
  (6R)-5,10-methenyltetrahydrofolate + H2O = (6R)-10-formyltetrahydrofolate + H(+) [RHEA:23700]
  Evidence for the pathway: by sequence model
Member: Serine hydroxymethyltransferase, gene glyA (CFPG_752), UniProt B6YS43, EC 2.1.2.1
  (6R)-5,10-methylene-5,6,7,8-tetrahydrofolate + glycine + H2O = (6S)-5,6,7,8-tetrahydrofolate + L-serine [RHEA:15481]
  Cofactors: pyridoxal 5'-phosphate
  Location: Cytoplasm
  Function: Catalyzes the reversible interconversion of serine and glycine with tetrahydrofolate (THF) serving as the one-carbon carrier. This reaction serves as the major source of one-carbon groups required for the biosynthesis of purines, thymidylate, methionine, and other important biomolecules. Also exhibits THF-independent aldolase activity toward beta-hydroxyamino acids, producing glycine and aldehydes, via a retro-aldol mechanism.
  Evidence for the pathway: by sequence model
